Organism: Homo sapiens

Steps, following the curated links (steps without a link are placed after those that make their inputs):

Reaction 1: E protein gets palmitoylated
SARS-CoV E protein is modified by palmitoylation at all three cysteine residues. In general, palmitoylation is usually non-enzymatic (Liao et al, 2006, Veit, 2012).
palmitoyl-CoA + nascent E → 3xPalmC-E + CoA-SH
Compartment: endoplasmic reticulum lumen
Where:
  3xPalmC-E: with palmitoylated-L-cysteine at 40, palmitoylated-L-cysteine at 43, palmitoylated-L-cysteine at 44
  CoA-SH = coenzyme A(4-)
Evidence (PubMed): 16507314, 22548323
Follows, from another pathway: mRNA4 is translated to protein E
Followed by: step 2

Reaction 2: Ubiquination of protein E
SARS-CoV E protein is ubiquitinated both in vitro and in cells (Alvarez et al, 2011).
3xPalmC-E [endoplasmic reticulum lumen] + ubiquitin [endoplasmic reticulum membrane] → Ub-3xPalmC-E [endoplasmic reticulum lumen]
Where:
  ubiquitin = any of RPS27A(1-76), UBA52(1-76), UBB(1-76), UBB(153-228), UBB(77-152), UBC(1-76), UBC(153-228), UBC(229-304), UBC(305-380), UBC(381-456), UBC(457-532), UBC(533-608), UBC(609-684), UBC(77-152)
  Ub-3xPalmC-E: with palmitoylated-L-cysteine at 40, palmitoylated-L-cysteine at 43, palmitoylated-L-cysteine at 44, ubiquitinylated lysine at 63
Evidence (PubMed): 20409569
Followed by: step 3

Reaction 3: Protein E forms a homopentamer
Protein E forms a pentamer of monomers without disulfide bonds (Parthasarathy et al, 2012).
5 Ub-3xPalmC-E [endoplasmic reticulum lumen] → Ub-3xPalmC-E pentamer [endoplasmic reticulum membrane]
Where:
  Ub-3xPalmC-E pentamer = complex of 5 Ub-3xPalmC-E
Evidence (PubMed): 22819936, 15522242
Followed by: step 4

Reaction 4: E pentamer is transported to the Golgi
Both a predicted beta-hairpin motif and the N-terminal part of SARS-Cov protein E are sufficient for its localization to the Golgi membrane. Although porin activity has been shown for protein E it cannot be detected in the plasma membrane of infected cells (Liao et al, 2006; Cohen et al, 2011; Nieto-Torres, 2011).
Ub-3xPalmC-E pentamer [endoplasmic reticulum membrane] → Ub-3xPalmC-E pentamer [Golgi membrane]
Evidence (PubMed): 21524776, 21450821

Reaction 5: E protein gets N-glycosylated
A minor proportion of the SARS-CoV E protein is modified by N-linked glycosylation at the N66 residue. This variant appears to be more likely to form multimers, and it shows a different membrane topology than the main variant (Yuan et al, 2006).
nucleotide-sugar + nascent E → nucleoside 5'-diphosphate(3−) + H+ + N-glycan E
Compartment: endoplasmic reticulum lumen
Where:
  N-glycan E: with N-glycosylated residue at 66
Evidence (PubMed): 16684538, 20129637
Follows, from another pathway: mRNA4 is translated to protein E

Genes (4): RPS27A, UBA52, UBB, UBC
Severe acute respiratory syndrome-related coronavirus genes: E

Name of the pathway: Maturation of protein E
Reactome R-HSA-9683683

Parent pathway: Translation of Structural Proteins

The envelope protein (E) gets palmitoylated and ubiquitinated after translation. It forms trimers that show porin activity but does not localize to the cell membrane (Tan et al, 2004; Liao et al, 2006; Alvarez et al, 2011).
Evidence (PubMed): 16507314, 15522242, 20409569